Organism: Homo sapiens

Regulation collected from pathway and interaction resources:
- BRSK1 (Serine/threonine-protein kinase BRSK1) activates [this gene product] [SIGNOR; PMID 27626661]
- CASP1 (Caspase-1) inhibits [this gene product] [HPRD, Wang; PMID 9705209]
- CASP7 (Caspase-7) activates [this gene product] [HPRD, Wang; PMID 10731697]
- CSNK2A1 (Casein kinase II subunit alpha) activates [this gene product] [PhosphoSite, SIGNOR; PMID 29581866]
- PRKACA (cAMP-dependent protein kinase catalytic subunit alpha) activates [this gene product] [SIGNOR; PMID 36984009]
- Small molecules without a cited paper, each acts on [this gene product]: 31703 [CancerDrugsDB]
- Phosphorylation at Ser45 by BRSK1 [SIGNOR; PMID 27626661]
- Phosphorylation at Ser133 by PRKACA [SIGNOR; PMID 36984009]
- Phosphorylation at Ser655 by CSNK2A1 [PhosphoSite, SIGNOR; PMID 29581866]
- Binding partners, no direction known: ABL1 [DOMINO, SPIKE; PMID 17474147]; CAPNS1 [HPRD, SPIKE; PMID 12684003, 16189514]; CRK [DOMINO, SPIKE; PMID 17474147]; FYN [DOMINO, SPIKE; PMID 17474147]; GRB2 [DOMINO, SPIKE; PMID 17474147]; NCK1 [DOMINO, SPIKE; PMID 17474147]; PIK3R1 [DOMINO, SPIKE; PMID 17474147]; PLCG1 [DOMINO, InnateDB, SPIKE; PMID 17474147]; SRC [DOMINO, SPIKE; PMID 17474147]

Intercellular roles and location: intracellular
SIGNOR pathways: Alzheimer

Target: CAST
Identifier: P20810
Protein name: Calpastatin